Pathway figure: Polyamine metabolism and the mechanism of polyamine-mediated gene expression
Paper: Placental sex-dependent spermine synthesis regulates trophoblast gene expression through acetyl-coA metabolism and histone acetylation. Irving L. M. H. Aye, et al. Commun Biol. 2022;5:586. PMC9200719, F7

Caption: a Polyamine metabolic pathway with key enzymes highlighted and the downstream effects on trophoblast function. Spermine regulates cellular energy metabolism to increase acetyl-coA availability for histone acetylation and gene expression. Inhibition of ODC with DFMO, silencing of SMS via siRNAs, or activating SSAT using DENSPM decreases spermine levels leading to dysregulation of energy metabolism, histone acetylation, and gene expression. b Model of the effects of sex-biased polyamine metabolism on trophoblast function. Top panel: under physiological conditions, the female-biased SMS expression results in modest changes to spermine synthesis which are unlikely to result in sex-biased effects of polyamines on trophoblast function. Middle panel: Under polyamine limiting conditions the female bias in spermine synthesis buffers the effects of polyamine depletion leading to marked sex differences in spermine levels and sex-specific regulation of trophoblast function. Bottom panel: Upon spermine depletion, the effects on metabolism and gene expression become apparent but the sex-dependent effects are not observed because the source of the sex-bias is no longer present. Spermine levels are represented by the pie-charts.
